Regulon: RprA regulon
Species: Escherichia coli K-12 MG1655
Database: RegulonDB 14.5
Encoded by: rprA
Also called: RprA; PsrA5; IS083
Regulator type: small RNA
Targets: 9 genes (1 activated, 8 repressed, 0 both)
Sequences: binding site in capitals, flanks in lower case

Regulated transcription units and genes:
- csgDEFG: csgD, DNA-binding transcriptional dual regulator CsgD; csgE, curli assembly component CsgE; csgF, curli assembly component CsgF; csgG, curli secretion channel
    repressor, site tatattttacCCATTTAGGGCTGATTTATTACTACACACAGCAGTgcaacatctg at -101.0 from the first gene; strong evidence (inferred from direct assay; inferred from mutant phenotype; site mutation). PMID 22250746, 22356413, 29905843
    repressor, site aataaaaaaaGCGGGGTTTCATCATGTTTAatgaagtcca at -3.5 from the first gene; strong evidence (site mutation). PMID 22356413, 29905843
- ydaM: dgcM, diguanylate cyclase DgcM
    repressor, site gatctcaatgATTACGCACAACTTCAATACCCTGGACTTACTCAccagtcctgt at 19.5 from the first gene; strong evidence (inferred from expression pattern; site mutation). PMID 22356413
- hdeD: hdeD, acid-resistance membrane protein
    repressor, site gattgatagcAGGGGATTTTcttcttaatt at -30.5 from the first gene; strong evidence (gene expression analysis; site mutation). PMID 29294085
    repressor, site taattttataGGGTGGTTCTATgttatatata at -4.5 from the first gene; weak evidence (inferred from expression pattern; inferred from mutant phenotype). PMID 29294085
- narP: narP, DNA-binding transcriptional dual regulator NarP
    repressor, site caacgctacgCTCAAACATAATGATTCTAATAAAACCTCAGGAGACTACTATGCCTGAagcaacacct at -16.5 from the first gene; strong evidence (inferred from expression pattern; site mutation). PMID 35748881
- lrhA: lrhA, DNA-binding transcriptional dual regulator LrhA
    repressor, site ttgtttgtgtGTGCACAGCAttaaccagct at -44.5 from the first gene; weak evidence (inferred by computational analysis; inferred from expression pattern; inferred from high throughput direct assay). PMID 37843988
- rpoS: rpoS, RNA polymerase sigma factor RpoS
    activator, site gcattttgaaATTCGTTACAAGGGGAAATCCGTaaacccgctg at -105.0 from the first gene; strong evidence (inferred from mutant phenotype; site mutation; inferred from expression pattern). PMID 11251852, 12410838, 20683441, 31085808, 34210798
